sucrose degradation I (sucrose phosphotransferase) (MetaCyc pathway; reactions matched in BKMS-react)

- ribokinase (EC 2.7.1.15) [Homo sapiens RBKS; Mus musculus Rbks; Saccharomyces cerevisiae S288C RBK1; Escherichia coli K-12 rbsK; Arabidopsis thaliana RBSK; Bacillus subtilis subsp. subtilis str. 168 ccrZ, rbsK]; glucokinase (EC 2.7.1.2) [Saccharomyces cerevisiae S288C EMI2, GLK1; Escherichia coli K-12 glk; Bacillus subtilis subsp. subtilis str. 168 glcK]; fructokinase (EC 2.7.1.4) [Escherichia coli K-12 mak; Arabidopsis thaliana At2g31390, At1g06030, At1g06020, At3g59480, At4g10260, At1g66430, At5g51830, At1g50390; Bacillus subtilis subsp. subtilis str. 168 gmuE]; hexokinase (EC 2.7.1.1) [Homo sapiens HKDC1, HK1, HK2, HK3, GCK; Mus musculus Hkdc1, Hk1, Hk2, Hk3, Gck; Saccharomyces cerevisiae S288C HXK1, HXK2; Arabidopsis thaliana HXK1, HXK2, HXK3, At3g20040, At1g47840, At4g37840]: ATP + D-fructose = ADP + D-fructose 6-phosphate
   note: natural substrates
   ids: KEGG R00760,R00867,R03920; MetaCyc FRUCTOKINASE-RXN; SABIO-RK 1116,8091; BRENDA BR47777
- protein-Npi-phosphohistidine-sucrose phosphotransferase (EC 2.7.1.211) [Bacillus subtilis subsp. subtilis str. 168 sacP]: [HPr protein]-Npi-phospho-L-histidine + sucrose = [HPr]-L-histidine + sucrose 6G-phosphate
   note: natural substrates, protein
   ids: MetaCyc SUCROSEPHOSPHO-RXN
-  (EC 3.2.1): sucrose 6G-phosphate + H2O = beta-D-glucose 6-phosphate + D-fructofuranose
   note: natural substrates
   ids: MetaCyc 3.2.1.26-RXN
Gene names in square brackets are Swiss-Prot proteins with that EC number.